# 3-Oxodecanoyl-CoA
KEGG compound C05265

Properties:
  Formula: C31H52N7O18P3S
  Exact mass: 935.2302
  Mol weight: 935.77

Reactions:
  Octanoyl-CoA + Acetyl-CoA <=> CoA + 3-Oxodecanoyl-CoA (R03778, EC 2.3.1.16)
  (S)-Hydroxydecanoyl-CoA + NAD+ <=> 3-Oxodecanoyl-CoA + NADH + H+ (R04743, EC 1.1.1.211, 1.1.1.35)

Pathways:
  Fatty acid elongation (map00062)
  Fatty acid degradation (map00071)
  Metabolic pathways (map01100)
  Fatty acid metabolism (map01212)

Modules:
  Fatty acid elongation in mitochondria (M00085)
  beta-Oxidation (M00087)

Classification:
  Lipids > FA  Fatty acyls > FA07 Fatty esters > FA0705 Fatty acyl CoAs

Cross-references:
  PubChem: 7652
  ChEBI: 28528
  LIPIDMAPS: LMFA07050239
  PDB-CCD: ZOZ[PDBj]
  J-GLOBAL: J2.755.094K
